pentadecanoate (n-C15:0) (cpd17034) in ModelSEED biochemistry

formula C15H29O2, charge 0, mass 241.0

BiGG ptdca

Formed in:
- H2O + Phosphatidylethanolamine <=> 0.065 Palmitate + 0.01 ocdca + 0.06 fa1 + 0.065 fa11 + 0.165 fa3 + 0.075 fa6 + 0.19 hexadecenoate + 0.125 octadecenoate + acyl-glycerophosphoethanolamine + 0.035 Iso-C13:0 + 0.015 heptadecanoate (n-C17:0) + 0.125 heptadecenoate (n-C17:1) + 0.06 pentadecenoate (n-C15:1) + 0.01 pentadecanoate (n-C15:0) (rxn13738)
- H2O + Phosphatidylglycerol <=> 0.065 Palmitate + 0.01 ocdca + 0.06 fa1 + 0.065 fa11 + 0.165 fa3 + 0.075 fa6 + 0.19 hexadecenoate + 0.125 octadecenoate + acyl-glycerophosphoglycerol + 0.035 Iso-C13:0 + 0.015 heptadecanoate (n-C17:0) + 0.125 heptadecenoate (n-C17:1) + 0.06 pentadecenoate (n-C15:1) + 0.01 pentadecanoate (n-C15:0) (rxn13739)
Consumed in:
- ATP + ACP + pentadecanoate (n-C15:0) <=> PPi + AMP + pentadecanoyl-ACP (n-C15:0ACP) (rxn13656, EC 6.2.1.20)